MNXR101944: N Formyl maleate deformylase

Reaction: H(+) (MNXM1) + formate (MNXM39) + maleamate (MNXM902) = N-formylmaleamate (MNXM2024) + H2O (WATER)
Mass and charge balanced.
Compounds:
- H(+) (MNXM1; mnx:PROTON), H, charge 1, SMILES [H+]
- formate (MNXM39; chebi:15740), CHO2, charge -1, SMILES [H]C(=O)[O-]
- maleamate (MNXM902; chebi:16146), C4H4NO3, charge -1, SMILES NC(=O)/C=C\C(=O)[O-]
- N-formylmaleamate (MNXM2024; chebi:59911), C5H4NO4, charge -1, SMILES O=CNC(=O)/C=C\C(=O)[O-]
- H2O (WATER; mnx:WATER), H2O, charge 0, SMILES [H]O[H]
EC numbers: 3.5.1.106 (N-formylmaleamate deformylase)

The same reaction in each source database:
- BiGG NFMLDF (N Formyl maleate deformylase): Formate + H+ + Maleamate = H2O H2O + N-Formyl maleamic acid
- KEGG R09126 (N-formylmaleamic acid amidohydrolase): N-Formylmaleamic acid + H2O <=> Maleamate + Formate
- MetaCyc RXN-11318: N-formylmaleamate + H2O => H+ + maleamate + formate
- Rhea 30843: N-formylmaleamate + H2O = maleamate + formate + H(+)
- ModelSEED rxn12748 (N-formylmaleamic acid amidohydrolase; N-Formyl maleate deformylase; N-formylmaleamate deformylase; NicD; R09126): H2O + N-Formyl maleamic acid = Formate + H+ + Maleamate
